Pathway: UDP-N-acetyl-alpha-D-glucosamine biosynthesis
Organism: Hydrogenovibrio crunogenus (strain DSM 25203 / XCL-2) (Thiomicrospira crunogena)

Class: Nucleotide-sugar biosynthesis

Sub-pathway: N-acetyl-alpha-D-glucosamine 1-phosphate from alpha-D-glucosamine 6-phosphate (route II)
Step 2 of 2: Bifunctional protein GlmU, gene glmU (Tcr_2163), UniProt Q31DM2, EC 2.7.7.23, 2.3.1.157
  alpha-D-glucosamine 1-phosphate + acetyl-CoA = N-acetyl-alpha-D-glucosamine 1-phosphate + CoA + H(+) [RHEA:13725]
  N-acetyl-alpha-D-glucosamine 1-phosphate + UTP + H(+) = UDP-N-acetyl-alpha-D-glucosamine + diphosphate [RHEA:13509]
  Cofactors: Mg(2+)
  Location: Cytoplasm
  Evidence for the pathway: by sequence model

Sub-pathway: UDP-N-acetyl-alpha-D-glucosamine from N-acetyl-alpha-D-glucosamine 1-phosphate
Step 1 of 1: Bifunctional protein GlmU, gene glmU (Tcr_2163), UniProt Q31DM2, EC 2.7.7.23, 2.3.1.157
  alpha-D-glucosamine 1-phosphate + acetyl-CoA = N-acetyl-alpha-D-glucosamine 1-phosphate + CoA + H(+) [RHEA:13725]
  N-acetyl-alpha-D-glucosamine 1-phosphate + UTP + H(+) = UDP-N-acetyl-alpha-D-glucosamine + diphosphate [RHEA:13509]
  Cofactors: Mg(2+)
  Location: Cytoplasm
  Function: Catalyzes the last two sequential reactions in the de novo biosynthetic pathway for UDP-N-acetylglucosamine (UDP-GlcNAc). The C-terminal domain catalyzes the transfer of acetyl group from acetyl coenzyme A to glucosamine-1-phosphate (GlcN-1-P) to produce N-acetylglucosamine-1-phosphate (GlcNAc-1-P), which is converted into UDP-GlcNAc by the transfer of uridine 5-monophosphate (from uridine 5-triphosphate), a reaction catalyzed by the N-terminal domain.
  Evidence for the pathway: by sequence model
